Olfr259 (MGI:MGI:3030093)
GO-CAM causal activity model. Organism: Mus musculus.

Annotated activities:
- Or5aq7 acts causally upstream of or within G protein-coupled receptor signaling pathway [sequence alignment: PMID 14611657]
- Or5aq7 acts causally upstream of or within sensory perception of smell [sequence alignment: PMID 14611657]
- Or5aq7 has olfactory receptor activity [sequence alignment: PMID 14611657]
Other statements:
- Or5aq7 (located in membrane) [sequence alignment: PMID 14611657]